MNXR119025: 12(R)-HPETE hydro-lyase

Reaction: (12R)-hydroperoxy-(5Z,8Z,10E,14Z)-eicosatetraenoate = 12-oxo-(5Z,8Z,10E,14Z)-eicosatetraenoate + H2O
Mass and charge balanced.
Compounds:
- (12R)-hydroperoxy-(5Z,8Z,10E,14Z)-eicosatetraenoate (MNXM13994; chebi:75230), C20H31O4, charge -1, SMILES CCCCC/C=C\C[C@H](/C=C/C=C\C/C=C\CCCC(=O)[O-])OO
- 12-oxo-(5Z,8Z,10E,14Z)-eicosatetraenoate (MNXM33281; chebi:75231), C20H29O3, charge -1, SMILES CCCCC/C=C\CC(=O)/C=C/C=C\C/C=C\CCCC(=O)[O-]
- H2O (WATER; mnx:WATER), H2O, charge 0, SMILES [H]O[H]
EC numbers: 4.2.1.152 (hydroperoxy icosatetraenoate dehydratase)

The same reaction in each source database:
- KEGG R13044 (12(R)-HPETE hydro-lyase): 12(R)-HPETE <=> 12-OxoETE + H2O
- MetaCyc RXN-14943: (12R)-HpETE => 12-oxo-ETE + H2O
- Rhea 37943: (12R)-hydroperoxy-(5Z,8Z,10E,14Z)-eicosatetraenoate = 12-oxo-(5Z,8Z,10E,14Z)-eicosatetraenoate + H2O
- ModelSEED rxn44524: 12(R)-HPETE = H2O + 12-KETE
